# calcineurin-binding protein cabin-1
KEGG ortholog K17613
Symbol: CABIN1

Genes in model organisms
- Homo sapiens (human): CABIN1
- Mus musculus (house mouse): Cabin1
- Arabidopsis thaliana (thale cress): AT4G32820
- Oryza sativa japonica (Japanese rice): 4333751
